SynGO synapse annotation of Dlg2
GO-CAM causal activity model. Organism: Mus musculus.
Rationale: Key evidence for "structural constituent of postsynaptic density" from Figures 6-7: "PSD-95 and PSD-93 are jointly required for normal synaptic expression of NMDA-Rs" Knockdown of either PSD-95 or PSD-93 selectively reduced AMPAR transmission. Simultaneous knockdown of both PSD-95 and PSD-93 reduced AMPA-R and NMDA-R EPSCs, suggesting, "PSD-95 and PSD-93 are key structural scaffolding elements of the PSD jointly required for proper synaptic expression of NMDA receptors." Figures 3, 4, 5, 8: PSD-95 and PSD-93 are the dominant PSD-MAGUKs responsible for the synaptic targeting of AMPA receptors at mature synapses. (see annotation for 'neurotransmitter receptor localization to postsynaptic specialization membrane (GO:0099645)' in ticket #2050) Figure 1. shRNAs Against PSD-95, PSD-93, and SAP-102 Cause Selective Knockdown in COS-7 Cells and Hippocampal Neurons. Figure 9. "Slice Culture Scheme" shows how mature vs immature synaptic transmission was assayed in hippocampal slices.. Experimental description: Electrophysiology in Slice Culture: Standard procedures were used to prepare rat and mouse organotypic slice cultures from animals ranging from P2-9 (Schnell et al., 2002; Stein et al., 2003). All RNAi slice culture experiments (except those described in Figures 8F1-8G3) were carried out in mature slices (see Figure 9). Experiments described in Figures 8F1-8G3 were carried out using immature slices (see Figure 9). All slice cultures were injected near the pyramidal cell layer with shRNA-containing Lentiviral particles... Figure 9. Slice Culture Scheme Mature slices were made by plating the hippocampus of P8 animals, followed by Lentiviral infection 2 days later (P10 arrow), and assaying synaptic transmission starting 5 days after infection (P15 arrow). Immature slices were made by plating the hippocampus of P2 animals (P2 arrow, bottom), infecting 1 day later (P3 arrow), and assaying synaptic transmission starting 5 days after infection (P8 arrow, bottom). Neuronal Culture and Transfection: Dissociated hippocampal neuron cultures were prepared as previously described (Craven et al., 1999). In short, embryonic day 18 (E18) rat pups... Plasmid Constructs:...The following shRNA targeting sequences were used for PSD-95 TCACGATCATCGCTCAGTATA; PSD-93 GACTGCCTAGCCAAGGACTTA (alternative sequence: CTCTATTGTTCGACTGTATAT; both sequences yielded similar results); SAP-102 CCAAGTCCATCGAAGCACTTA. For knockdown of SAP-102 in mouse, the following targeting sequence was used with comparable efficiency (data not shown), with the single nucleotide difference indicated: CCAAGTCCATTGAAGCACTTA. Targeting sequences for PSD-95 and PSD-93 completely overlap in mouse and rat; rat cDNAs of PSD-95,PSD-93, SAP-97, and SAP-102 were inserted into pGWI..

Annotated activities:
1. structural constituent of postsynaptic density, enabled by Dlg2 [RNAi, cell fractionation, cell-based assay, confocal microscopy, electrophysiology assay, field potential recording, immunodetection assay, knockout, over expression analysis, patch-clamp recording, qualitative western immunoblotting: PMID 17046693]
   occurs in: glutamatergic synapse (part of hippocampal formation) [PMID 17046693]

Gene products: Dlg2